MME: pathway-derived functional interactions
Reactome functional interaction network. Organism: Homo sapiens.

MME acts on [catalysis] AGT.
MME is acted on by [expression control] EP300, HOXA9, SP1.